Organism: Saccharomyces cerevisiae S288C
EC: 3.2.1.28
Location: Vacuole.
General function: Involved in catalytic activity
Specific function: Alpha,alpha-trehalose + H(2)O = 2 D-glucose

## Reactions
Trehalose + water <=> D-Glucose
water + Trehalose => D-Glucose

## Pathways
Starch and sucrose metabolism (PW002481); Starch and sucrose metabolism (ec00500)

## Metabolites
Trehalose; D-Glucose; water

## Gene Ontology
Function: catalytic activity; binding; carbohydrate binding
Process: primary metabolic process; carbohydrate metabolic process; metabolic process

## References
PMID 7502577, PMID 9169875, PMID 8764988

Protein: Vacuolar acid trehalase (ATH1, YPR026W, UniProt P48016); also called Alpha,alpha-trehalase, Alpha,alpha-trehalose glucohydrolase